Regulon: PurR regulon
Species: Vibrio harveyi ATCC BAA-1116
Database: RegPrecise 3
Biological process: Purine metabolism
Effector: Hypoxanthine; Guanine
Regulator family: LacI
Regulator locus tag: VIBHAR_01581
Regulog: PurR - Vibrionales
Regulator type: Transcription factor
Regulation mode: repressor
Size: 21 genes in 17 operons
Method: comparative genomics reconstruction; positions are relative to the first gene's start codon

Regulated operons:
- folD. Site: AAGCAAACGTTTGCGT at -88 (score 6.2). Genes: folD (VIBHAR_01391): Methylenetetrahydrofolate dehydrogenase (NADP+) (EC 1.5.1.5) / Methenyltetrahydrofolate cyclohydrolase (EC 3.5.4.9).
- guaA. Site: ACGTAAACGTTTGCTT at -91 (score 5.9). Genes: guaA (VIBHAR_01077): GMP synthase (EC 6.3.5.2).
- purC. Site: TGGCAAACGTTTGCTT at -134 (score 5.7). Genes: purC (VIBHAR_02039): Phosphoribosylaminoimidazole-succinocarboxamide synthase (EC 6.3.2.6).
- purE-purK. Site: GCGCAAACGTTTGCTT at -73 (score 5.9). Genes: purE (VIBHAR_00385): Phosphoribosylaminoimidazole carboxylase catalytic subunit (EC 4.1.1.21); purK (VIBHAR_00386): Phosphoribosylaminoimidazole carboxylase ATPase subunit (EC 4.1.1.21).
- purB. Site: GCGCAAACGTTTGCGC at -23 (score 5.6). Genes: purB (VIBHAR_01822): Adenylosuccinate lyase (EC 4.3.2.2).
- xanP. Site: AAGCAAACGTTTGCTT at -190 (score 6.2). Genes: xanP (VIBHAR_00623): Xanthine permease.
- fhs. Site: GCGCAAACGTTTGCGC at -83 (score 5.6). Genes: fhs (VIBHAR_05943): Formate--tetrahydrofolate ligase (EC 6.3.4.3).
- purM-purN. Site: AAGCAAACGTTTGCTA at -82 (score 5.8). Genes: purM (VIBHAR_03200): Phosphoribosylformylglycinamidine cyclo-ligase (EC 6.3.3.1); purN (VIBHAR_03201): Phosphoribosylglycinamide formyltransferase (EC 2.1.2.2).
- purL. Site: ACGCAAACGGTTGCTT at -182 (score 5.9). Genes: purL (VIBHAR_01150): Phosphoribosylformylglycinamidine synthase, synthetase subunit (EC 6.3.5.3) / Phosphoribosylformylglycinamidine synthase, glutamine amidotransferase subunit (EC 6.3.5.3).
- purH-purD. Site: TGCCAAACGATTGCGC at -198 (score 4.2). Genes: purH (VIBHAR_00210): IMP cyclohydrolase (EC 3.5.4.10) / Phosphoribosylaminoimidazolecarboxamide formyltransferase (EC 2.1.2.3); purD (VIBHAR_00211): Phosphoribosylamine--glycine ligase (EC 6.3.4.13).
- upp. Site: TAGCAAACGTTTGCTT at -106 (score 5.8). Genes: upp (VIBHAR_03199): Uracil phosphoribosyltransferase (EC 2.4.2.9).
- purT. Site: ACGTAAACGTTTGCTT at -83 (score 5.9). Genes: purT (VIBHAR_02115): Phosphoribosylglycinamide formyltransferase 2 (EC 2.1.2.-).
- gsk. Site: GTGCAAACGTTTGCTA at -93 (score 5.1). Genes: gsk (VIBHAR_01826): Inosine-guanosine kinase (EC 2.7.1.73).
- ushA. Site: AGCCAAACGATTGCCT at -232 (score 4.7). Genes: ushA (VIBHAR_01256): UDP-sugar hydrolase (EC 3.6.1.45); 5'-nucleotidase (EC 3.1.3.5).
- cvpA-purF. Site: AAGAAAACGTTTGCGT at -63 (score 6). Genes: cvpA (VIBHAR_03096): Colicin V production protein; purF (VIBHAR_03095): Amidophosphoribosyltransferase (EC 2.4.2.14).
- glyA. Site: ACGAAAACGTTTGCGT at -74 (score 6.1). Genes: glyA (VIBHAR_01208): Serine hydroxymethyltransferase (EC 2.1.2.1).
- pyrD. Site: ATGAAATCGTTTGCTT at -194 (score 5.2). Genes: pyrD (VIBHAR_02339): Dihydroorotate dehydrogenase (EC 1.3.3.1).
